Pathway: L-valine biosynthesis
Organism: Cenarchaeum symbiosum (strain A)

Class: Amino-acid biosynthesis

Sub-pathway: L-valine from pyruvate
Step 2 of 4: Ketol-acid reductoisomerase (NADP(+)), gene ilvC (CENSYa_1385), UniProt A0RXE1, EC 1.1.1.86
  (2R)-2,3-dihydroxy-3-methylbutanoate + NADP(+) = (2S)-2-acetolactate + NADPH + H(+) [RHEA:22068]
  (2R,3R)-2,3-dihydroxy-3-methylpentanoate + NADP(+) = (S)-2-ethyl-2-hydroxy-3-oxobutanoate + NADPH + H(+) [RHEA:13493]
  Cofactors: Mg(2+)
  Evidence for the pathway: by sequence model
